# ADAMTSL4
Organism: Homo sapiens
Identifier: Q6UY14
Protein name: ADAMTS-like protein 4

Regulation collected from pathway and interaction resources:
- STK16 (Serine/threonine-protein kinase 16) acts on ADAMTSL4 [HPRD, HuRI, IntAct, PhosphoPoint, SPIKE; PMID 16189514, 19060904]
- Signalling regulators without a cited paper, each acts on ADAMTSL4: TNK2 [PhosphoPoint]
- AR (Androgen receptor) regulates transcription of ADAMTSL4 [HTRIdb; PMID 20610535]
- FOXP3 (Forkhead box protein P3) regulates transcription of ADAMTSL4 [HTRIdb; PMID 20554955]
- NR1I2 (Nuclear receptor subfamily 1 group I member 2) induces transcription of ADAMTSL4 [HTRI, HTRIdb, DoRothEA confidence D; PMID 19129222]
- Binding partners, no direction known: CATSPER1 [HPRD, HuRI, SPIKE; PMID 16189514]; CFAP206 [HuRI, IntAct; PMID 25416956, 32296183]; CREB5 [HuRI, IntAct; PMID 25416956, 32296183]; CTSB [HPRD, Lit-BM-17, SPIKE; PMID 16364318]; DLK2 [HPRD, SPIKE; PMID 16189514]; DNPEP [HPRD, SPIKE; PMID 16189514]; FBXW5 [HuRI, IntAct; PMID 25416956, 32296183]; FHL3 [HPRD, SPIKE; PMID 16189514]; GLRX3 [HPRD, SPIKE; PMID 16189514]; HOXA1 [HuRI, IntAct; PMID 25416956, 32296183]; KRTAP10-5 [HuRI, IntAct; PMID 25416956, 32296183]; KRTAP10-8 [HuRI, IntAct; PMID 25416956, 32296183]; KRTAP10-9 [HuRI, IntAct; PMID 25416956, 32296183]; KRTAP4-11 [HuRI, IntAct; PMID 25416956, 32296183]; KRTAP4-12 [HPRD, SPIKE; PMID 16189514, 16713569]; KRTAP4-2 [HuRI, IntAct; PMID 25416956, 32296183]; KRTAP5-9 [HuRI, IntAct; PMID 25416956, 32296183]; KRTAP9-2 [HuRI, IntAct; PMID 25416956, 32296183]; LCE1B [HuRI, IntAct; PMID 25416956, 32296183]; LCE2D [HuRI, IntAct; PMID 25416956, 32296183]; LCE3C [HuRI, IntAct; PMID 25416956, 32296183]; LCE3E [HuRI, IntAct; PMID 25416956, 32296183]; LCE4A [HuRI, IntAct; PMID 25416956, 32296183]; MAPKBP1 [HuRI, IntAct; PMID 25416956, 32296183]; MID2 [HuRI, IntAct; PMID 25416956, 32296183]; NATD1 [HuRI, IntAct; PMID 25416956, 32296183]; NTN4 [HPRD, SPIKE; PMID 16189514]; PLSCR1 [HPRD, SPIKE; PMID 16189514, 16713569]; PRKAB2 [HuRI, IntAct; PMID 24722188, 32296183]; SMARCC1 [HuRI, IntAct; PMID 25416956, 32296183]
- Binding partners, no direction known: SORBS3 [HPRD, SPIKE; PMID 16189514]; SPRY2 [HPRD, SPIKE; PMID 16189514]; ZNF417 [HuRI, IntAct; PMID 25416956, 32296183]

Intercellular roles and location: ecm, ecm regulator, intracellular, secreted, secreted enzyme, secreted peptidase